AURKB (aurora kinase B)
Sus scrofa, PhosphoSitePlus regulatory sites

Protein type: EC 2.7.11.1; KINASE; Kinase, protein; Protein kinase, Other; Protein kinase, Ser/Thr (non-receptor)
UniProt: Q9N0X0

Modified sites with a known effect (1):
- T232 phosphorylation: APSLRRKtMCGTLDY | domain Pkinase | function: enzymatic activity, induced | PMID 16452462
